DNAJC2 (Homo sapiens): relations recorded in Comparative Toxicogenomics Database
This database curates links between chemicals and genes. Its gene-to-gene pairs are inferred by rule, often only because both genes are linked to the same chemical, so the cited papers may not show a direct effect.

DNAJC2 has its state changed by OGA.
DNAJC2 is affected by 17beta-estradiol [PMID 20106945, 31614463]; FR900359 [PMID 37730182]; Selenium [PMID 19244175]; Vitamin E [PMID 19244175]; benzo[a]pyrene [PMID 27901495]; bis(2-chloroethyl) sulfide [PMID 19845377]; bisphenol A [PMID 21786754, 30903817, 37567409]; cadmium atom [PMID 35301059]; caffeine [PMID 35688186]; cobalt dichloride [PMID 19376846]; copper(II) sulfate [PMID 19549813, 29705531]; cyclosporin A [PMID 20106945, 25562108]; dicrotophos [PMID 28302478]; enzyme inhibitor [PMID 23301498]; ivermectin [PMID 32959892]; methylmercury chloride [PMID 28001369]; perfluorononanoic acid [PMID 32588087]; phenobarbital [PMID 19159669]; quercetin [PMID 21632981]; ribonucleotide; silicon dioxide [PMID 25895662]; sodium arsenite [PMID 30528433]; trichostatin A [PMID 28542535]; valproic acid [PMID 25979313].